MNXR103467: RE0688

Reaction: spermine monoaldehyde (MNXM162716) + NH4(+) (MNXM729302) + H2O2 (MNXM732620) = spermine (MNXM408) + O2 (MNXM735438) + H2O (WATER)
Mass and charge balanced.
Compounds:
- spermine monoaldehyde (MNXM162716; chebi:180903), C10H26N3O, charge 3, SMILES [NH3+]CCC[NH2+]CCCC[NH2+]CCC=O
- NH4(+) (MNXM729302; chebi:28938), H4N, charge 1, SMILES [H][N+]([H])([H])[H]
- H2O2 (MNXM732620; chebi:16240), H2O2, charge 0, SMILES [H]OO[H]
- spermine (MNXM408; chebi:45725), C10H30N4, charge 4, SMILES [NH3+]CCC[NH2+]CCCC[NH2+]CCC[NH3+]
- O2 (MNXM735438; chebi:15379), O2, charge 0, SMILES O=O
- H2O (WATER; mnx:WATER), H2O, charge 0, SMILES [H]O[H]

The same reaction in each source database:
- BiGG RE0688C (RE0688): Hydrogen peroxide + Ammonium + Spermine monoaldehyde = H2O H2O + O2 O2 + Spermine C10H30N4
- BiGG RE0688E (RE0688): Hydrogen peroxide + Ammonium + Spermine monoaldehyde = H2O H2O + O2 O2 + Spermine C10H30N4
- BiGG RE0688X (RE0688): Hydrogen peroxide + Ammonium + Spermine monoaldehyde = H2O H2O + O2 O2 + Spermine C10H30N4
- Rhea 69148: spermine + O2 + H2O = spermine monoaldehyde + H2O2 + NH4(+)
- VMH RE0688C: Water + O2 + spermine(4+) => Hydrogen peroxide + Ammonium + spermine monoaldehyde
- VMH RE0688E: Water + O2 + spermine(4+) => Ammonium + Hydrogen peroxide + spermine monoaldehyde
- VMH RE0688X: O2 + Water + spermine(4+) => Hydrogen peroxide + Ammonium + spermine monoaldehyde
